MNXR156261: CDP-ethanolamine: diacylglycerol ethanolamine phosphotransferase (18:1(9Z)/18:1(9Z))

Reaction: Phosphatidylethanolamine(18:1(9Z)/18:1(9Z)) (MNXM1093885) + CMP (MNXM1103302) = CDP-ethanolamine (MNXM1103456) + 1,2-Diacyl-sn-glycerol (dioctadec-9-enoyl, n-C18 1) (MNXM147348)
Not balanced or not checked.
Compounds:
- Phosphatidylethanolamine(18:1(9Z)/18:1(9Z)) (MNXM1093885; biggM:pe181_9)
- CMP (MNXM1103302; chebi:60377), C9H12N3O8P, charge -2, SMILES NC1=NC(=O)N([C@@H]2O[C@H](COP(=O)([O-])[O-])[C@@H](O)[C@H]2O)C=C1
- CDP-ethanolamine (MNXM1103456; chebi:57876), C11H19N4O11P2, charge -1, SMILES NC1=NC(=O)N([C@@H]2O[C@H](COP(=O)([O-])OP(=O)([O-])OCC[NH3+])[C@@H](O)[C@H]2O)C=C1
- 1,2-Diacyl-sn-glycerol (dioctadec-9-enoyl, n-C18 1) (MNXM147348; biggM:12dgr181_9)

The same reaction in each source database:
- BiGG ETHAPT_OLE_OLE_c (CDP-ethanolamine: diacylglycerol ethanolamine phosphotransferase (18:1(9Z)/18:1(9Z))): CMP C9H12N3O8P + H+ + Phosphatidylethanolamine(18:1(9Z)/18:1(9Z)) = CDPethanolamine C11H19N4O11P2 + 1,2-Diacyl-sn-glycerol (dioctadec-9-enoyl, n-C18 1)
